EC 4.1.1.39: ribulose-bisphosphate carboxylase (BRENDA) (part 12 of 12)
Reaction: 2 3-phospho-D-glycerate + 2 H+ = D-ribulose 1,5-bisphosphate + CO2 + H2O

Orr, D.; Alcantara, A.; Kapralov, M.; John Andralojc, P.; Carmo-Silva, E.; Parry, M. Surveying rubisco diversity and temperature response to improve crop photosynthetic efficiency (2016), Plant Physiol., 172, 707-717 .
Organisms: Agriophyllum squarrosum, Agrostis scabra, Agrostis stolonifera, Amphicarpaea bracteata, Anethum foeniculum, Arctagrostis latifolia, Artemisia myriantha, Artemisia vulgaris, Beta vulgaris, Blitum petiolare, Bromus anomalus, Calamagrostis arundinacea, Calamagrostis canescens, Calamagrostis foliosa, Calamagrostis nutkaensis, Calamagrostis stricta subsp. inexpansa, Chenopodiastrum murale, Chrysanthellum indicum, Citrullus ecirrhosus, Citrullus lanatus, Deschampsia danthonioides, Desmodium cinereum, Desmodium intortum, Desmodium psilocarpum, Elymus farctus, Embryophyta, Panicum dichotomiflorum, Eragrostis tef, Erythrina flabelliformis, Euphorbia helioscopia, Euphorbia microsphaera, Festuca pratensis, Flueggea suffruticosa, Glycine canescens, Glycine max, Hordeum brachyantherum, Hordeum murinum, Lablab purpureus, Lepidium campestre, Lolium giganteum, Lolium multiflorum, Lolium rigidum, Macrotyloma uniflorum, Manihot esculenta, Mercurialis annua, Musa velutina, Nicotiana tabacum, Oryza barthii x Oryza glaberrima, Oryza eichingeri, Oryza glaberrima, Oryza glumipatula, Oryza longistaminata, Oryza meridionalis, Oryza nivara, Oryza punctata, Oryza sativa Indica Group, Oryza sativa Japonica Group, Oxybasis rubra, Panicum amarum, Panicum phragmitoides, Phaseolus carteri, Phaseolus coccineus, Phaseolus lunatus, Phaseolus vulgaris, Poa palustris, Puccinellia distans, Puccinellia lemmonii, Puccinellia maritima, Puccinellia nuttalliana, Pueraria montana, Sphenostylis stenocarpa, Tephrosia candida, Tephrosia purpurea, Tephrosia rhodesica, Triticum aestivum, Triticum monococcum subsp. aegilopoides
kcat: 3.3 s-1 for CO2 (20°C, pH not specified in the publication) [Lolium giganteum]; 3.4 s-1 for CO2 (25°C, pH not specified in the publication) [Mercurialis annua, Flueggea suffruticosa, Lepidium campestre]; 3.4 s-1 for CO2 (20°C, pH not specified in the publication) [Puccinellia maritima, Puccinellia lemmonii]; 3.5 s-1 for CO2 (25°C, pH not specified in the publication) [Calamagrostis foliosa, Phaseolus vulgaris]; 3.5 s-1 for CO2 (20°C, pH not specified in the publication) [Agrostis stolonifera, Festuca pratensis]; 3.6 s-1 for CO2 (25°C, pH not specified in the publication) [Agrostis scabra, Desmodium psilocarpum, Erythrina flabelliformis]; 3.6 s-1 for CO2 (30°C, pH not specified in the publication) [Euphorbia helioscopia]; 3.7 s-1 for CO2 (30°C, pH not specified in the publication) [Oryza longistaminata, Oryza glumipatula, Tephrosia purpurea]; 3.8 s-1 for CO2 (25°C, pH not specified in the publication) [Triticum monococcum subsp. aegilopoides, Beta vulgaris]; 3.8 s-1 for CO2 (30°C, pH not specified in the publication) [Musa velutina]; 3.9 s-1 for CO2 (25°C, pH not specified in the publication) [Artemisia vulgaris, Phaseolus coccineus]; 3.9 s-1 for CO2 (20°C, pH not specified in the publication) [Arctagrostis latifolia]; 4 s-1 for CO2 (25°C, pH not specified in the publication) [Amphicarpaea bracteata]; 4 s-1 for CO2 (30°C, pH not specified in the publication) [Citrullus lanatus, Glycine canescens]; 4 s-1 for CO2 (20°C, pH not specified in the publication) [Eragrostis tef]; 4.1 s-1 for CO2 (25°C, pH not specified in the publication) [Calamagrostis arundinacea, Oxybasis rubra]; 4.1 s-1 for CO2 (30°C, pH not specified in the publication) [Glycine max]; 4.2 s-1 for CO2 (25°C, pH not specified in the publication) [Poa palustris, Hordeum murinum]; 4.2 s-1 for CO2 (30°C, pH not specified in the publication) [Calamagrostis stricta subsp. inexpansa, Panicum phragmitoides, Oryza meridionalis, Oryza nivara, Oryza glaberrima, Oryza eichingeri, Tephrosia candida, Sphenostylis stenocarpa]; 4.4 s-1 for CO2 (25°C, pH not specified in the publication) [Puccinellia nuttalliana, Chenopodiastrum murale, Blitum petiolare, Nicotiana tabacum, Anethum foeniculum, Macrotyloma uniflorum]; 4.4 s-1 for CO2 (30°C, pH not specified in the publication) [Oryza barthii x Oryza glaberrima]; 4.5 s-1 for CO2 (25°C, pH not specified in the publication) [Deschampsia danthonioides, Lolium multiflorum, Euphorbia microsphaera]; 4.5 s-1 for CO2 (30°C, pH not specified in the publication) [Calamagrostis nutkaensis, Elymus farctus, Oryza sativa Indica Group, Manihot esculenta, Tephrosia rhodesica]; 4.6 s-1 for CO2 (30°C, pH not specified in the publication) [Bromus anomalus, Mercurialis annua, Desmodium cinereum]; 4.7 s-1 for CO2 (25°C, pH not specified in the publication) [Lolium rigidum, Chrysanthellum indicum]; 4.7 s-1 for CO2 (30°C, pH not specified in the publication) [Calamagrostis foliosa, Calamagrostis arundinacea, Flueggea suffruticosa]; 4.8 s-1 for CO2 (30°C, pH not specified in the publication) [Puccinellia nuttalliana, Oryza punctata]; 4.9 s-1 for CO2 (25°C, pH not specified in the publication) [Triticum aestivum]; 4.9 s-1 for CO2 (30°C, pH not specified in the publication) [Oryza sativa Japonica Group, Pueraria montana]; 5 s-1 for CO2 (30°C, pH not specified in the publication) [Agrostis scabra, Lepidium campestre]; 5.1 s-1 for CO2 (25°C, pH not specified in the publication) [Festuca pratensis]; 5.1 s-1 for CO2 (30°C, pH not specified in the publication) [Hordeum brachyantherum, Agriophyllum squarrosum]; 5.2 s-1 for CO2 (25°C, pH not specified in the publication) [Puccinellia lemmonii, Agrostis stolonifera]; 5.2 s-1 for CO2 (30°C, pH not specified in the publication) [Calamagrostis canescens]; 5.3 s-1 for CO2 (25°C, pH not specified in the publication) [Lablab purpureus]; 5.3 s-1 for CO2 (30°C, pH not specified in the publication) [Panicum amarum, Desmodium psilocarpum, Phaseolus carteri]; 5.4 s-1 for CO2 (25°C, pH not specified in the publication) [Puccinellia maritima, Puccinellia distans]
kcat: 5.4 s-1 for CO2 (30°C, pH not specified in the publication) [Chenopodiastrum murale]; 5.5 s-1 for CO2 (30°C, pH not specified in the publication) [Citrullus ecirrhosus]; 5.6 s-1 for CO2 (30°C, pH not specified in the publication) [Oxybasis rubra, Phaseolus lunatus]; 5.7 s-1 for CO2 (30°C, pH not specified in the publication) [Phaseolus coccineus, Phaseolus vulgaris]; 5.8 s-1 for CO2 (25°C, pH not specified in the publication) [Arctagrostis latifolia, Lolium giganteum]; 5.8 s-1 for CO2 (30°C, pH not specified in the publication) [Desmodium intortum]; 5.9 s-1 for CO2 (30°C, pH not specified in the publication) [Beta vulgaris, Erythrina flabelliformis]; 6 s-1 for CO2 (30°C, pH not specified in the publication) [Hordeum murinum, Blitum petiolare]; 6.1 s-1 for CO2 (30°C, pH not specified in the publication) [Amphicarpaea bracteata, Panicum dichotomiflorum]; 6.2 s-1 for CO2 (30°C, pH not specified in the publication) [Deschampsia danthonioides, Euphorbia microsphaera]; 6.3 s-1 for CO2 (30°C, pH not specified in the publication) [Triticum monococcum subsp. aegilopoides]; 6.4 s-1 for CO2 (30°C, pH not specified in the publication) [Nicotiana tabacum]; 6.5 s-1 for CO2 (30°C, pH not specified in the publication) [Lablab purpureus]; 6.6 s-1 for CO2 (30°C, pH not specified in the publication) [Poa palustris]; 6.9 s-1 for CO2 (30°C, pH not specified in the publication) [Lolium multiflorum, Triticum aestivum]; 7 s-1 for CO2 (30°C, pH not specified in the publication) [Lolium rigidum, Chrysanthellum indicum]; 7.1 s-1 for CO2 (25°C, pH not specified in the publication) [Eragrostis tef]; 7.2 s-1 for CO2 (30°C, pH not specified in the publication) [Macrotyloma uniflorum]; 7.3 s-1 for CO2 (30°C, pH not specified in the publication) [Anethum foeniculum]; 7.4 s-1 for CO2 (30°C, pH not specified in the publication) [Puccinellia lemmonii, Artemisia vulgaris]; 7.8 s-1 for CO2 (30°C, pH not specified in the publication) [Puccinellia maritima, Agrostis stolonifera, Artemisia myriantha]; 8.1 s-1 for CO2 (30°C, pH not specified in the publication) [Puccinellia distans]; 8.4 s-1 for CO2 (30°C, pH not specified in the publication) [Lolium giganteum]; 8.7 s-1 for CO2 (30°C, pH not specified in the publication) [Arctagrostis latifolia, Festuca pratensis]; 12.2 s-1 for CO2 (30°C, pH not specified in the publication) [Eragrostis tef]
Function: metabolism (Rubisco catalytic properties measured at three temperatures for 75 plants species representing both crops and undomesticated plants from diverse climates. The temperature response of the various catalytic parameters is largely consistent across the diverse range of species) [Embryophyta, Puccinellia maritima, Puccinellia lemmonii, Puccinellia distans, Puccinellia nuttalliana, Deschampsia danthonioides, Poa palustris, Arctagrostis latifolia, Calamagrostis stricta subsp. inexpansa, Calamagrostis foliosa, Agrostis stolonifera, Agrostis scabra, Calamagrostis nutkaensis, Calamagrostis arundinacea, Calamagrostis canescens, Lolium giganteum, Festuca pratensis, Lolium multiflorum, Lolium rigidum, Elymus farctus, Bromus anomalus, Triticum aestivum, Triticum monococcum subsp. aegilopoides, Hordeum brachyantherum, Hordeum murinum, Panicum amarum, Panicum phragmitoides, Eragrostis tef, Panicum dichotomiflorum]

Laterre, R.; Pottier, M.; Remacle, C.; Boutry, M. Photosynthetic trichomes contain a specific rubisco with a modified pH-dependent activity (2017), Plant Physiol., 173, 2110-2120 .
Organisms: Nicotiana tabacum
Protein: isoform of small subunit
Substrates and products: D-ribulose 1,5-bisphosphate + CO2 + H2O -> 2 3-phospho-D-glycerate + 2 H+
KM: 0.0268 mM for CO2 (Rubisco purified from Chlamydomonas reinhardtii containing Nicotiana tabacum small subunit RbcS-M, pH 8.0, temperature not specified in the publication); 0.0384 mM for CO2 (Rubisco purified from Chlamydomonas reinhardtii containing Nicotiana tabacum small subunit RbcS-T, pH 8.0, temperature not specified in the publication)
Function: physiological function (trichome small subunit isoform RbcS-T confers higher Vmax and Km values as well as higher acidic pH-dependent activity than mesophyll isoform RbcS-M)
Source tissue: trichome (trichomes contain a specific Rubisco small subunit, NtRbcS-T, which belongs to an uncharacterized phylogenetic cluster)
Cloning: expression in Chlamydomonas reinhardtii
Names used: RbcS-T

Fujihashi, M.; Nishitani, Y.; Kiriyama, T.; Aono, R.; Sato, T.; Takai, T.; Tagashira, K.; Fukuda, W.; Atomi, H.; Imanaka, T.; Miki, K. Mutation design of a thermophilic Rubisco based on three-dimensional structure enhances its activity at ambient temperature (2016), Proteins, 84, 1339-1346 .
Organisms: Thermococcus kodakarensis
Protein: rbcL (O93627)
Variants: M115F (about 30% decrease in activity); comination of mutant T289D and mutant SP8 having a 6-amino-acid substitution in alpha-helix 6 plus mutation V330T gives 151% of wild-type specific activity; R117A (about 30% decrease in activity); T289D (124% of wild-type activity); V161T (about 10% residual activity)
Crystal structure: structure of mutant T289D with substrate analogue 2-carboxyl-D-arabinitol 1,5-bisphosphate, at 2.25 A resolution
Cloning: expression in Escherichia coli
Names used: rbcL

Fukayama, H.; Kobara, T.; Shiomi, K.; Morita, R.; Sasayama, D.; Hatanaka, T.; Azuma, T. Rubisco small subunits of C4 plants, Napier grass and guinea grass confer C4-like catalytic properties on Rubisco in rice (2019), Plant Prod. Sci., 22, 296-300.
Organisms: Cenchrus purpureus, Megathyrsus maximus, Oryza sativa Japonica Group
Protein: A0A3G9EFM7 (small subunit RbcS) [Cenchrus purpureus]; A0A3G9EYZ0 (small subunit RbcS) [Megathyrsus maximus]; rbcL (P0C512) (large subunit RbcL) [Oryza sativa Japonica Group]
Substrates and products: D-ribulose 1,5-bisphosphate + CO2 + H2O -> 2 3-phospho-D-glycerate + 2 H+ [Oryza sativa Japonica Group, Cenchrus purpureus, Megathyrsus maximus]
Function: physiological function (effects of Rubisco small subunits of C4 plants, Napier grass (Pennisetum purpureum) and guinea grass (Megathyrsus maximus) on kinetic properties of Rubisco in rice. The expression levels of Napier grass RbcS and guinea grass RbcS proteins accounted for 41% and 45% of total RbcS, respectively in homozygous overexpression lines, and their expression increases kcat and Km for CO2 in all transgenic lines) [Oryza sativa Japonica Group, Cenchrus purpureus, Megathyrsus maximus]
Application: agriculture (introduction of small RbcS small subunits derived from C4 plants is an effective approach to alter the catalytic properties of Rubisco in rice) [Oryza sativa Japonica Group, Cenchrus purpureus, Megathyrsus maximus]